A glycan

Properties:
Mass: 1021.9 (Asn)
Composition: (Gal)2 (GlcNAc)2 (Neu5Ac)1 (Asn)1

The glycan described above: (Gal)2 (GlcNAc)2 (Neu5Ac)1 (Asn)1
KEGG glycan G10649
